MNXR159404: 2-lysophosphatidylethanolamine O-acyl transferase (18:1(9Z)/18:3(9Z,12Z,15Z))

Reaction: Phosphatidylethanolamine(18:1(9Z)/18:3(9Z,12Z,15Z)) + CoA = (9Z,12Z,15Z)-octadecatrienoyl-CoA + 1-Oleoylglycerophosphoethanolamine (Delta 9)
Not balanced or not checked.
Compounds:
- Phosphatidylethanolamine(18:1(9Z)/18:3(9Z,12Z,15Z)) (MNXM1093880; biggM:pe1819Z183n3)
- CoA (MNXM727276; chebi:57287), C21H32N7O16P3S, charge -4, SMILES CC(C)(COP(=O)([O-])OP(=O)([O-])OC[C@H]1O[C@@H](N2C=NC3=C2N=CN=C3N)[C@H](O)[C@@H]1OP(=O)([O-])[O-])[C@@H](O)C(=O)NCCC(=O)NCCS
- (9Z,12Z,15Z)-octadecatrienoyl-CoA (MNXM1104785; chebi:74034), C39H60N7O17P3S, charge -4, SMILES CC/C=C\C/C=C\C/C=C\CCCCCCCC(=O)SCCNC(=O)CCNC(=O)[C@H](O)C(C)(C)COP(=O)([O-])OP(=O)([O-])OC[C@H]1O[C@@H](N2C=NC3=C2N=CN=C3N)[C@H](O)[C@@H]1OP(=O)([O-])[O-]
- 1-Oleoylglycerophosphoethanolamine (Delta 9) (MNXM9584; biggM:peole_hs), C23H46NO7P, charge 0, SMILES CCCCCCCC/C=C/CCCCCCCC(=O)OCC(O)COP(=O)(O)OCCN

The same reaction in each source database:
- BiGG LPEAT_OLE_ALNA_sn2_c (2-lysophosphatidylethanolamine O-acyl transferase (18:1(9Z)/18:3(9Z,12Z,15Z))): Coenzyme A + Phosphatidylethanolamine(18:1(9Z)/18:3(9Z,12Z,15Z)) = Alpha-Linolenoyl-CoA + 1-Acyl-sn-glycero-3-phosphoethanolamine (n-C18:1)
